Relations of Homo sapiens VDAC3 in HumanCyc, through Pathway Commons
The pairs below are inferred automatically from reactions and complexes. Any citations are for those, not for the pair itself.

VDAC3 catalyses a step that follows the step catalysed by AGXT [PMID 6783036]; AGXT2 [PMID 20018850]; CTH [PMID 19261609, 23600844]; GPT [PMID 1931970]; GPT2 [PMID 11863375]; HOGA1 [PMID 21998747]; KYAT1 [PMID 7883047]; KYAT3; LDHD [PMID 11955284, 12127981]; ME1; ME2; ME3; MPST [PMID 16107337]; NPL; PKLR [PMID 3126495]; PKM [PMID 1854723]; SDS [PMID 18342636]; SLC16A1; SLC16A7 [PMID 9786900]; SLC16A8.
VDAC3 catalyses a step that precedes the step catalysed by ADCY1; ADCY10; ADCY2; ADCY3; ADCY4; ADCY5; ADCY6; ADCY7; ADCY8; ADCY9; CGAS [PMID 30007416]; CPT1A; CPT1B [PMID 9344464]; CPT1C; CPT2 [PMID 1528846]; CRAT [PMID 12526798]; CROT [PMID 10486279]; ENTPD1 [PMID 8529670, 8955160]; ENTPD3; ENTPD8; MPC1 [PMID 22628554, 22628558, 24280073]; MPC2 [PMID 22628554, 22628558, 24280073]; NADK [PMID 11594753]; NME1 [PMID 9924799]; NME2 [PMID 9924799].
VDAC3 catalyses a step that precedes the step catalysed by NME2P1; NME3; NME4 [PMID 9098850]; NME5; NME6; NME7; OAS1 [PMID 3753689]; OAS2 [PMID 3350819]; OAS3 [PMID 3350819, 9880533].
VDAC3 controls transport of the chemical (R)-carnitine; ATP(4-); O-acyl-L-carnitine; pyruvate.